BBS12: pathway-derived functional interactions
Reactome functional interaction network. Organism: Homo sapiens.

- BBS12 acts on [activation] BBIP1, BBS1, BBS2, BBS4, BBS5, BBS7, BBS9, TTC8.
- BBS12 is functionally linked, without direction, to [same complex] BBS10, CCT2, CCT3, CCT4, CCT5, CCT8, MKKS, TCP1.